Summary of the sorbicillinoid biosynthetic pathway in T
Diels–Alder Reactions During the Biosynthesis of Sorbicillinoids. Lukas Kahlert, et al. Angew Chem Int Ed Engl. 2020 Mar 27;59(14):5816-5822. PMC7154774, Scheme 3

Summary of the sorbicillinoid biosynthetic pathway in T. reesei QM6a. The dual‐function FMO SorD catalyses both Diels–Alder‐ and Michael‐addition‐like dimerizations, as well as epoxidation of 2.
